Organism: Homo sapiens

Ligands in cell-cell communication lists:
PTH (Parathyroid hormone): listed by CellChatDB (via LIANA), CellChatDB v2, CellPhoneDB (via LIANA), CellPhoneDB v5, CellTalkDB, Cellinker (via LIANA), ConnectomeDB2025, HPMR (via LIANA), ICELLNET v2, LIANA consensus, LRdb, NicheNet v1, NicheNet v2, OmniPath ligrecextra, Pavlicev 2017, Qiao 2014, Ramilowski 2015, connectomeDB2020, iTALK; PTH signalling; secreted signaling; KEGG: hsa04080; Signaling by Parathyroid hormone; ligand-receptor; secreted ligand; literature supported; stimulation; PMID 7797535, 9482662, 11861531
PTHLH (Parathyroid hormone-related protein): listed by Baccin 2019 (via LIANA), CellPhoneDB (via LIANA), CellPhoneDB v5, CellTalkDB, Cellinker (via LIANA), ConnectomeDB2025, EMBRACE (via LIANA), Guide to Pharmacology (via LIANA), ICELLNET v2, LIANA consensus, LRdb, NicheNet v1, NicheNet v2, OmniPath ligrecextra, Pavlicev 2017, Ramilowski 2015, connectomeDB2020, iTALK; Signaling by Parathyroid hormone; ligand-receptor; secreted ligand; inferred from the human pair; literature supported; stimulation; PMID 8702701
PTH2 (Tuberoinfundibular peptide of 39 residues): listed by Baccin 2019 (via LIANA), CellChatDB (via LIANA), CellChatDB v2, CellPhoneDB v5, CellTalkDB, Cellinker (via LIANA), ConnectomeDB2025, EMBRACE (via LIANA), LIANA consensus, LRdb, NicheNet v1, NicheNet v2, OmniPath ligrecextra, Pavlicev 2017, Ramilowski 2015, connectomeDB2020, iTALK; PTH signalling; secreted signaling; KEGG: hsa04080; Signaling by Parathyroid hormone; ligand-receptor; secreted ligand; literature supported; stimulation; PMID 11861531, 10854439, 11602681, 11159842, 34353904
CALM1 (Calmodulin-1): listed by CellTalkDB, LIANA consensus, LRdb, NicheNet v1, OmniPath ligrecextra, iTALK; predicted; PMID 32196115, 15670850
ADCYAP1 (Pituitary adenylate cyclase-activating polypeptide): listed by NicheNet v1; predicted
ADM (Pro-adrenomedullin): listed by NicheNet v1; predicted
ADM2 (Protein ADM2): listed by NicheNet v1; predicted
AVP (Vasopressin-neurophysin 2-copeptin): listed by NicheNet v1; predicted
CALCA (Calcitonin gene-related peptide 1): listed by NicheNet v1; predicted
CALCB (Calcitonin gene-related peptide 2): listed by NicheNet v1; predicted
CGA (Glycoprotein hormones alpha chain): listed by NicheNet v1; predicted
CRH (Corticotropin-releasing hormone): listed by NicheNet v1; predicted
FSHB (Follitropin subunit beta): listed by NicheNet v1; predicted
GCG (Pro-glucagon): listed by NicheNet v1; predicted
GHRH (Somatoliberin): listed by NicheNet v1; predicted
GIP (Gastric inhibitory polypeptide): listed by NicheNet v1; predicted
IAPP (Islet amyloid polypeptide): listed by NicheNet v1; predicted
INSL3 (Insulin-like 3): listed by NicheNet v1; predicted
LHB (Lutropin subunit beta): listed by NicheNet v1; predicted
NPS (Neuropeptide S): listed by NicheNet v1; predicted
POMC (Pro-opiomelanocortin): listed by NicheNet v1; predicted
Paricalcitol: listed by MetaLinksDB; metabolite binding; score 800
RLN1 (Prorelaxin H1): listed by NicheNet v1; predicted
RLN2 (Prorelaxin H2): listed by NicheNet v1; predicted
RLN3 (Relaxin-3): listed by NicheNet v1; predicted
SCT (Secretin): listed by NicheNet v1; predicted
TSHB (Thyrotropin subunit beta): listed by NicheNet v1; predicted
VIP (VIP peptides): listed by NicheNet v1; predicted

Receptor: PTH2R
Protein name: Parathyroid hormone 2 receptor